# Atiprimod dihydrochloride (USAN)
KEGG drug D03003

Properties:
- Formula: C22H44N2. 2HCl
- Exact mass: 408.3038
- Mol weight: 409.52

Efficacy:
- Anti-inflammatory, Immunomodulator

Comment:
- Chemical structure group: DG02069

Cross-references:
- CAS: 130065-61-1
- PubChem: 17397159
- LigandBox: D03003
